Organism: Homo sapiens
Cofactors: 2 Zinc (II) ion
EC: 3.5.1.15
Copies in the complex: 2

Reactions catalysed
N-Acetyl-L-aspartic acid + Water <=> Acetic acid + L-Aspartic acid

Function
Catalyzes the deacetylation of N-acetylaspartic acid (NAA) to produce acetate and L-aspartate. NAA occurs in high concentration in brain and its hydrolysis NAA plays a significant part in the maintenance of intact white matter. In other tissues it act as a scavenger of NAA from body fluids.

Enzyme or complex: Aspartoacylase (ASPA, UniProt P45381)